Glycerophospholipids

SwissLipids category SLM:000001193.
Abbreviation: GP
Parent class: Lipid
ChEBI: CHEBI:37739
Subclasses: Glycerophosphates; Glycerophosphocholines; Glycerophosphoethanolamine; Glycerophosphoglycerols; Glycerophosphoinositols; Glycerophosphoserines; Glycerophosphoglycerophosphates; Glycerophosphoinositolmonophosphates; Glycerophosphoinositolbisphosphates; Glycerophosphoinositoltrisphosphates; Glycerophosphoglycerophosphoglycerols; CDP-Glycerols
Lipid structures in the class: 5